Reaction class: S1a-S4a:*+*+*-O1d+O1d+O1d:S3a-S3a
KEGG reaction class RC03511 (atom-type changes at the reaction centre, the different atoms and the matched atoms)

Substrate-product pairs
  [SoxY protein]-S-disulfanyl-L-cysteine / [SoxY protein]-S-sulfosulfanyl-L-cysteine

Reactions
  [SoxY protein]-S-disulfanyl-L-cysteine + 6 Ferricytochrome c + 3 H2O <=> [SoxY protein]-S-sulfosulfanyl-L-cysteine + 6 Ferrocytochrome c + 6 H+ (R11971)
